CTCF (CCCTC-binding factor) (part 1 of 4)
Homo sapiens, OmniPath curated transcription factor targets

Targets, with the resources that list them (1949):
- A2ML1: DoRothEA, ENCODE-distal, PAZAR
- AAAS: DoRothEA, ENCODE-proximal, HOCOMOCO, JASPAR, PAZAR
- AADACL4: DoRothEA, PAZAR; PMID 21795385
- AARS2: DoRothEA, ENCODE-proximal, PAZAR
- ABCA2: CollecTRI, DoRothEA, DoRothEA-A, ENCODE-proximal, HOCOMOCO, JASPAR, ORegAnno; PMID 22951020
- ABCA3: DoRothEA, ENCODE-proximal, HOCOMOCO, JASPAR, PAZAR
- ABCC3: DoRothEA, ENCODE-proximal, PAZAR
- ABHD14B: DoRothEA, ENCODE-proximal, HOCOMOCO, JASPAR, PAZAR
- ABR: DoRothEA, ENCODE-proximal, HOCOMOCO, JASPAR, PAZAR, ReMap
- ACAN: DoRothEA, ENCODE-distal, PAZAR
- ACAP3: DoRothEA, PAZAR, ReMap; PMID 20219941
- ACBD4: DoRothEA, ENCODE-proximal, HOCOMOCO, JASPAR, PAZAR
- ACCS: DoRothEA, ENCODE-proximal, PAZAR
- ACE: DoRothEA, ENCODE-proximal, PAZAR
- ACIN1: DoRothEA, ENCODE-proximal, PAZAR
- ACKR1: DoRothEA, ENCODE-proximal, PAZAR
- ACO1: DoRothEA, ENCODE-proximal, PAZAR
- ACOT7: DoRothEA, PAZAR, ReMap; PMID 21795385
- ACSS2: DoRothEA, ENCODE-proximal, PAZAR
- ACTA1: ENCODE-distal
- ACTRT2: DoRothEA, PAZAR; PMID 20219941, 21795385
- ACVR1C: CollecTRI, DoRothEA, DoRothEA-A, ORegAnno, PAZAR; PMID 22951020
- ACVRL1: DoRothEA, ENCODE-distal, PAZAR
- ADAM15: DoRothEA, ENCODE-proximal, PAZAR
- ADAM19 (ADAM metallopeptidase domain 19): DoRothEA, ENCODE-distal, PAZAR
- ADAMTS17: DoRothEA, ENCODE-proximal, PAZAR
- ADAMTS8: DoRothEA, ENCODE-proximal, PAZAR
- ADCK5: DoRothEA, ENCODE-proximal, HOCOMOCO, PAZAR
- ADCY4 (adenylate cyclase 4): DoRothEA, ENCODE-distal, ENCODE-proximal, PAZAR
- ADD2: DoRothEA, ENCODE-distal, PAZAR
- ADGRG1: DoRothEA, ENCODE-proximal, PAZAR
- ADGRG6: DoRothEA, ENCODE-distal, PAZAR
- ADH1B: ENCODE-distal
- ADH6: ENCODE-distal
- ADIRF: ENCODE-distal
- ADNP: ARACNe-GTEx, DoRothEA, ENCODE-proximal, PAZAR
- ADPRS: DoRothEA, ENCODE-proximal, PAZAR
- ADRM1: DoRothEA, ENCODE-proximal, PAZAR
- ADSS1: DoRothEA, ENCODE-proximal, HOCOMOCO, JASPAR, PAZAR
- AFAP1L2: DoRothEA, ENCODE-distal, PAZAR
- AFDN: DoRothEA, ENCODE-distal, PAZAR
- AFTPH: ARACNe-GTEx, DoRothEA, ENCODE-distal, PAZAR
- AGER: ENCODE-distal
- AGFG1: DoRothEA, ENCODE-proximal, HOCOMOCO, JASPAR, PAZAR
- AGO1: ARACNe-GTEx, DoRothEA, ENCODE-proximal, PAZAR
- AGO2: DoRothEA, ENCODE-proximal, PAZAR
- AGRN: DoRothEA, PAZAR; PMID 20219941, 21795385
- AHCY: DoRothEA, ENCODE-proximal, PAZAR
- AHCYL1: CollecTRI, DoRothEA, DoRothEA-A, ENCODE-proximal, HOCOMOCO, JASPAR, ORegAnno, PAZAR; PMID 22951020
- AHCYL2: DoRothEA, ENCODE-proximal, PAZAR
- AHRR (aryl hydrocarbon receptor repressor): DoRothEA, ENCODE-distal, PAZAR, ReMap
- AIG1: DoRothEA, ENCODE-distal, PAZAR
- AJAP1: DoRothEA, PAZAR; PMID 20219941, 21795385
- AJM1: DoRothEA, ENCODE-proximal, HOCOMOCO, JASPAR, PAZAR
- AJUBA: DoRothEA, ENCODE-proximal, PAZAR
- AKAP14: DoRothEA, ENCODE-distal, PAZAR
- ALAD: ARACNe-GTEx, DoRothEA, ENCODE-proximal, HOCOMOCO, JASPAR, PAZAR
- ALCAM: DoRothEA, ENCODE-proximal, PAZAR
- ALDH1A1: DoRothEA, ENCODE-distal, PAZAR
- ALDH1A2: DoRothEA, ENCODE-distal, HOCOMOCO, JASPAR, PAZAR, ReMap
- ALG3 (ALG3 alpha-1,3- mannosyltransferase): ENCODE-proximal
- ALG5: DoRothEA, ENCODE-proximal, PAZAR
- ALKBH2: DoRothEA, ENCODE-proximal, HOCOMOCO, JASPAR, PAZAR
- ALOX5AP: DoRothEA, ENCODE-distal, PAZAR
- ALOXE3: DoRothEA, ENCODE-proximal, PAZAR
- ALPL: DoRothEA, ENCODE-distal, HOCOMOCO, PAZAR
- ALS2CL: DoRothEA, ENCODE-distal, PAZAR
- ANG: CollecTRI, DoRothEA, ENCODE-distal, ENCODE-proximal, ExTRI, NTNU.Curated, PAZAR, TRRUST; PMID 24659782
- ANKRD18A: ENCODE-proximal
- ANKRD2: DoRothEA, ENCODE-proximal, JASPAR, PAZAR
- ANKRD30BL: DoRothEA, ENCODE-proximal, PAZAR
- ANKRD36: DoRothEA, ENCODE-proximal, PAZAR
- ANKRD36B: DoRothEA, ENCODE-proximal, PAZAR
- ANKRD39: DoRothEA, ENCODE-proximal, PAZAR
- ANKRD46: CollecTRI, DoRothEA, DoRothEA-A, ENCODE-proximal, ORegAnno, PAZAR; PMID 22951020
- ANKRD6: DoRothEA, ENCODE-proximal, PAZAR
- ANO3: DoRothEA, ENCODE-distal, PAZAR
- ANP32B: DoRothEA, ENCODE-proximal, PAZAR
- ANXA2P2: DoRothEA, ENCODE-proximal, PAZAR
- ANXA2R: DoRothEA, ENCODE-proximal, PAZAR
- ANXA9: DoRothEA, ENCODE-proximal, PAZAR
- AOC2: DoRothEA, ENCODE-proximal, PAZAR
- AOC3: DoRothEA, ENCODE-distal, PAZAR
- AP1G2: DoRothEA, ENCODE-proximal, PAZAR
- AP2A2: DoRothEA, ENCODE-proximal, HOCOMOCO, JASPAR, PAZAR
- AP2M1: ENCODE-distal
- AP3M2: DoRothEA, ENCODE-proximal, PAZAR
- AP4B1 (adaptor related protein complex 4 subunit beta 1): DoRothEA, ENCODE-proximal, PAZAR
- AP4E1 (adaptor related protein complex 4 subunit epsilon 1): DoRothEA, ENCODE-proximal, HOCOMOCO, JASPAR, PAZAR
- AP5S1: DoRothEA, ENCODE-proximal, HOCOMOCO, JASPAR, PAZAR
- APBA3: ENCODE-proximal
- APBB2: DoRothEA, ENCODE-proximal, PAZAR, ReMap
- APH1A: ENCODE-distal
- APOC1: ENCODE-distal
- APOH (apolipoprotein H): DoRothEA, ENCODE-distal, PAZAR
- APP: CollecTRI, DoRothEA, DoRothEA-A, ENCODE-proximal, ExTRI, NTNU.Curated, ORegAnno, PAZAR, ReMap, SIGNOR, TRRUST; PMID 10582586, 11706010, 9407128
- APPBP2: ENCODE-proximal
- AQR: ARACNe-GTEx, DoRothEA, ENCODE-proximal, PAZAR
- ARHGAP15: DoRothEA, ENCODE-distal, PAZAR, ReMap
- ARHGAP27: DoRothEA, ENCODE-proximal, PAZAR
- ARHGAP32: DoRothEA, ENCODE-distal, PAZAR
- ARHGEF10L: DoRothEA, ENCODE-distal, PAZAR, ReMap
- ARHGEF16: DoRothEA, PAZAR; PMID 20219941, 21795385
- ARHGEF17 (Rho guanine nucleotide exchange factor 17): DoRothEA, ENCODE-distal, PAZAR, ReMap
- ARHGEF19 (Rho guanine nucleotide exchange factor 19): DoRothEA, PAZAR; PMID 21795385
- ARHGEF25: ENCODE-distal
- ARK2N (arkadia (RNF111) N-terminal like PKA signaling regulator 2N): DoRothEA, ENCODE-proximal, HOCOMOCO, JASPAR, PAZAR
- ARL2: DoRothEA, ENCODE-proximal, HOCOMOCO, JASPAR, ORegAnno, PAZAR; PMID 22951020
- ARL4A: DoRothEA, ENCODE-proximal, PAZAR
- ARL6IP1 (ARL6 interacting reticulophagy regulator 1): DoRothEA, ENCODE-proximal, PAZAR
- ARL8B: ARACNe-GTEx, DoRothEA, ENCODE-proximal, HOCOMOCO, JASPAR, PAZAR
- ARMC12: DoRothEA, ENCODE-proximal, PAZAR
- ARMC5: DoRothEA, ENCODE-proximal, PAZAR
- ARMC6: DoRothEA, ENCODE-distal, PAZAR
- ARPC1A: DoRothEA, ENCODE-distal, PAZAR
- ARPC3: DoRothEA, ENCODE-proximal, PAZAR
- ARRDC3: DoRothEA, ENCODE-proximal, PAZAR
- ARSL: ENCODE-distal
- ARTN: DoRothEA, ENCODE-proximal, HOCOMOCO, JASPAR, PAZAR
- ARVCF: DoRothEA, ENCODE-proximal, PAZAR
- ASAP2: CollecTRI, DoRothEA, PAZAR, TRRUST; PMID 23999061
- ASB6: DoRothEA, ENCODE-proximal, PAZAR
- ASCL1: DoRothEA, ENCODE-distal, PAZAR
- ASF1B: DoRothEA, ENCODE-proximal, PAZAR
- ASH2L: ARACNe-GTEx, DoRothEA, ENCODE-distal, PAZAR
- ASNSD1: DoRothEA, ENCODE-proximal, PAZAR
- ASPG: DoRothEA, ENCODE-proximal, PAZAR
- ASPSCR1: DoRothEA, ENCODE-distal, PAZAR
- ATAD2: DoRothEA, ENCODE-distal, PAZAR
- ATAD2B: DoRothEA, ENCODE-proximal, PAZAR
- ATAD3B: DoRothEA, PAZAR; PMID 20219941
- ATG101: DoRothEA, ENCODE-proximal, PAZAR
- ATG16L1: ARACNe-GTEx, DoRothEA, ENCODE-proximal, PAZAR
- ATL1: DoRothEA, ENCODE-proximal, PAZAR
- ATMIN (ATM interactor): DoRothEA, ENCODE-proximal, HOCOMOCO, JASPAR, PAZAR
- ATN1: DoRothEA, ENCODE-proximal, ORegAnno, PAZAR; PMID 22951020
- ATP13A3: DoRothEA, ENCODE-proximal, PAZAR
- ATP5MC2: DoRothEA, ENCODE-proximal, PAZAR
- ATP5ME: ENCODE-proximal
- ATP5MJ: DoRothEA, ENCODE-proximal, PAZAR
- ATP6V0D1: DoRothEA, ENCODE-proximal, PAZAR
- ATP6V1D: DoRothEA, ENCODE-proximal, PAZAR
- ATP6V1G2: DoRothEA, ENCODE-proximal, PAZAR
- ATP8B2: DoRothEA, ENCODE-proximal, PAZAR
- ATXN1: DoRothEA, ENCODE-proximal, PAZAR
- ATXN3: DoRothEA, ENCODE-proximal, PAZAR
- ATXN7: CollecTRI, DoRothEA, ExTRI, PAZAR, TRRUST; PMID 21689595
- AURKAIP1: DoRothEA, PAZAR; PMID 20219941
- B3GALNT2 (beta-1,3-N-acetylgalactosaminyltransferase 2): DoRothEA, ENCODE-proximal, PAZAR
- B3GALT4: DoRothEA, ENCODE-proximal, PAZAR
- B3GALT6: DoRothEA, PAZAR; PMID 20219941
- B3GLCT: DoRothEA, ENCODE-proximal, HOCOMOCO, JASPAR, PAZAR
- B4GALNT1: CollecTRI, DoRothEA, DoRothEA-A, ENCODE-proximal, ORegAnno, PAZAR; PMID 22951020
- B4GALNT3: DoRothEA, ENCODE-proximal, PAZAR
- B9D1: DoRothEA, ENCODE-proximal, PAZAR
- BAK1: DoRothEA, ENCODE-proximal, PAZAR
- BATF: DoRothEA, ENCODE-distal, PAZAR
- BAX (BCL2 associated X, apoptosis regulator): CollecTRI, ENCODE-distal, ExTRI; PMID 23908591
- BAZ2A: DoRothEA, ENCODE-proximal, PAZAR
- BBC3: CollecTRI, DoRothEA, PAZAR, TRRUST; PMID 20818159
- BCAS1: DoRothEA, ENCODE-proximal, PAZAR
- BCAS3: DoRothEA, ENCODE-proximal, PAZAR
- BCAS4 (breast carcinoma amplified sequence 4): DoRothEA, ENCODE-distal, ENCODE-proximal, PAZAR
- BCL2: DoRothEA, ENCODE-distal, ENCODE-proximal, PAZAR
- BCL2A1: DoRothEA, ENCODE-distal, PAZAR
- BCL2L1: DoRothEA, ENCODE-proximal, PAZAR
- BCL6: CollecTRI, DoRothEA, ENCODE-proximal, ExTRI, PAZAR, ReMap, SIGNOR, TRRUST; PMID 20733034
- BCLAF1: DoRothEA, ENCODE-distal, PAZAR
- BCO2: DoRothEA, ENCODE-proximal, JASPAR, PAZAR
- BCR (BCR activator of RhoGEF and GTPase): DoRothEA, ENCODE-proximal, PAZAR, ReMap
- BDH2: DoRothEA, ENCODE-proximal, PAZAR
- BECN1: DoRothEA, ENCODE-proximal, PAZAR
- BICD2: CollecTRI, DoRothEA, DoRothEA-A, HOCOMOCO, JASPAR, ORegAnno, PAZAR; PMID 22951020
- BIN2: DoRothEA, ENCODE-distal, PAZAR
- BIRC2: DoRothEA, ENCODE-proximal, PAZAR
- BMP1: DoRothEA, ENCODE-proximal, PAZAR
- BMP6: DoRothEA, ENCODE-distal, PAZAR
- BMP7: DoRothEA, ENCODE-distal, ENCODE-proximal, PAZAR
- BNIP1: DoRothEA, ENCODE-proximal, PAZAR
- BOLA3 (bolA family member 3): DoRothEA, ENCODE-proximal, PAZAR
- BPTF: ARACNe-GTEx, DoRothEA, ENCODE-distal, ENCODE-proximal, PAZAR
- BRCA1: CollecTRI, DoRothEA, ENCODE-distal, ExTRI, NTNU.Curated, TRRUST; PMID 15252835, 19466541, 24725430
- BRIP1: DoRothEA, ENCODE-proximal, PAZAR
- BRMS1L: DoRothEA, ENCODE-proximal, PAZAR
- BTBD17: DoRothEA, ENCODE-proximal, HOCOMOCO, JASPAR, PAZAR
- BTNL2: DoRothEA, ENCODE-proximal, PAZAR
- C12orf57: DoRothEA, ENCODE-proximal, PAZAR
- C15orf40: DoRothEA, ENCODE-proximal, PAZAR
- C16orf54: ENCODE-distal
- C16orf86: DoRothEA, ENCODE-proximal, PAZAR
- C17orf78: ENCODE-proximal
- C1orf115: DoRothEA, ENCODE-proximal, PAZAR
- C1orf159: DoRothEA, PAZAR; PMID 20219941, 21795385
- C1orf174: DoRothEA, PAZAR; PMID 20219941, 21795385
- C1orf198: ENCODE-distal
- C1orf220: DoRothEA, ENCODE-proximal, PAZAR
- C1orf52: DoRothEA, ENCODE-proximal, HOCOMOCO, PAZAR
- C1QBP: DoRothEA, ENCODE-proximal, JASPAR, PAZAR
- C1QL4: DoRothEA, ENCODE-proximal, PAZAR
- C1R: CollecTRI, DoRothEA, DoRothEA-A, ENCODE-distal, HOCOMOCO, JASPAR, ORegAnno; PMID 22951020
- C1RL: DoRothEA, ENCODE-proximal, PAZAR
- C1S: DoRothEA, ENCODE-distal, ENCODE-proximal, PAZAR
- C20orf144: ENCODE-proximal
- C3: DoRothEA, ENCODE-distal, PAZAR
- C3orf36 (chromosome 3 putative open reading frame 36): DoRothEA, ENCODE-proximal, PAZAR
- C3orf49: DoRothEA, ENCODE-proximal, PAZAR
- C5orf46: DoRothEA, ENCODE-distal, PAZAR
- C6orf89: DoRothEA, ENCODE-proximal, PAZAR
- C8G: DoRothEA, ENCODE-proximal, PAZAR
- CA4 (carbonic anhydrase 4): DoRothEA, ENCODE-proximal, PAZAR
- CA5A: DoRothEA, ENCODE-distal, PAZAR
- CA6: DoRothEA, PAZAR; PMID 21795385
- CA9: ENCODE-distal
- CABLES2: DoRothEA, ENCODE-proximal, PAZAR
- CACNA2D4: DoRothEA, ENCODE-distal, PAZAR
- CACNG4: DoRothEA, ENCODE-distal, PAZAR
- CACNG7: DoRothEA, ENCODE-proximal, PAZAR
- CADM1 (cell adhesion molecule 1): DoRothEA, ENCODE-proximal, PAZAR
- CALHM5: DoRothEA, ENCODE-proximal, PAZAR
- CALM1: DoRothEA, ENCODE-proximal, PAZAR
- CALML5: ENCODE-distal
- CALML6: DoRothEA, PAZAR; PMID 20219941, 21795385
- CAMK2D: DoRothEA, ENCODE-proximal, PAZAR
- CAMTA1: DoRothEA, PAZAR; PMID 21795385
- CAP2: DoRothEA, ENCODE-distal, PAZAR
- CAPG: ENCODE-distal
- CAPN7: DoRothEA, ENCODE-proximal, PAZAR
- CAPS: ENCODE-distal
- CARM1: DoRothEA, ENCODE-proximal, HOCOMOCO, JASPAR, PAZAR
- CARMIL2: DoRothEA, ENCODE-proximal, PAZAR
- CASKIN2: DoRothEA, ENCODE-proximal, PAZAR
- CASP10: DoRothEA, ENCODE-proximal, PAZAR
- CASP14: ENCODE-distal
- CASP7: DoRothEA, ENCODE-proximal, PAZAR
- CASZ1: DoRothEA, PAZAR, ReMap; PMID 21795385
- CATSPERD (catsper channel auxiliary subunit delta): DoRothEA, ENCODE-proximal, PAZAR
- CATSPERG: DoRothEA, ENCODE-proximal, PAZAR
- CAVIN4: DoRothEA, ENCODE-distal, PAZAR
- CBL (Cbl proto-oncogene): DoRothEA, ENCODE-proximal, JASPAR, PAZAR
- CBLN2: DoRothEA, ENCODE-proximal, PAZAR
- CBLN3: DoRothEA, ENCODE-proximal, PAZAR
- CCBE1: DoRothEA, ENCODE-proximal, HOCOMOCO, PAZAR
- CCDC106 (coiled-coil domain containing 106): ENCODE-proximal
- CCDC116: ENCODE-proximal
- CCDC124 (coiled-coil domain containing 124): DoRothEA, ENCODE-proximal, PAZAR
- CCDC142: DoRothEA, ENCODE-proximal, PAZAR
- CCDC144A: DoRothEA, ENCODE-proximal, HOCOMOCO, JASPAR, PAZAR
- CCDC144BP: ENCODE-proximal
- CCDC144CP (coiled-coil domain containing 144C, pseudogene): DoRothEA, ENCODE-proximal, PAZAR
- CCDC144NL: DoRothEA, ENCODE-proximal, PAZAR
- CCDC149: DoRothEA, ENCODE-proximal, JASPAR, PAZAR
- CCDC175: DoRothEA, ENCODE-proximal, HOCOMOCO, JASPAR, PAZAR
- CCDC27: DoRothEA, PAZAR; PMID 20219941
- CCDC51: DoRothEA, ENCODE-proximal, PAZAR
- CCDC59: DoRothEA, ENCODE-proximal, PAZAR
- CCDC6: DoRothEA, ENCODE-proximal, PAZAR
- CCDC83: DoRothEA, ENCODE-proximal, HOCOMOCO, JASPAR, PAZAR
- CCDC85A: DoRothEA, ENCODE-proximal, PAZAR
- CCDC85B: DoRothEA, ENCODE-proximal, PAZAR
- CCL1: DoRothEA, ENCODE-proximal, PAZAR
- CCL13: ENCODE-proximal
- CCL14: ENCODE-distal
- CCL16: CollecTRI, DoRothEA, DoRothEA-A, ORegAnno, PAZAR; PMID 22951020
- CCL2: ENCODE-distal
- CCL27: DoRothEA, ENCODE-proximal, PAZAR
- CCL3: ENCODE-distal
- CCL3L3: ENCODE-distal
- CCL4: ENCODE-distal
- CCL4L2 (C-C motif chemokine ligand 4 like 2): ENCODE-distal
- CCL5 (C-C motif chemokine ligand 5): ENCODE-distal
- CCND1: CollecTRI, DoRothEA, ENCODE-distal, PAZAR, TRRUST; PMID 18625744
- CCNK: ENCODE-distal
- CCNL2: DoRothEA, PAZAR; PMID 20219941
- CCR1: DoRothEA, ENCODE-proximal, PAZAR
- CCR10: DoRothEA, ENCODE-proximal, PAZAR
- CCS: DoRothEA, ENCODE-proximal, PAZAR
- CD19: DoRothEA, ENCODE-distal, PAZAR
- CD22: DoRothEA, ENCODE-distal, PAZAR
- CD300A (CD300a molecule): DoRothEA, ENCODE-distal, PAZAR
- CD37: ENCODE-distal
- CD4: ENCODE-distal
- CD63: DoRothEA, ENCODE-proximal, PAZAR
- CD7: DoRothEA, ENCODE-distal, PAZAR
- CD70: ENCODE-distal
- CD79A: DoRothEA, ENCODE-distal, PAZAR
- CD79B: ENCODE-distal
- CD80: CollecTRI, DoRothEA, DoRothEA-A, ENCODE-distal, ORegAnno, PAZAR; PMID 22951020
- CD82: DoRothEA, ENCODE-distal, PAZAR
- CD8A: DoRothEA, ENCODE-proximal, HOCOMOCO, JASPAR, PAZAR
- CDC42SE1 (CDC42 small effector 1): ENCODE-proximal
- CDC73: DoRothEA, ENCODE-proximal, HOCOMOCO, PAZAR
- CDCA8: ENCODE-proximal
- CDH15: DoRothEA, ENCODE-distal, PAZAR
- CDH23: DoRothEA, ENCODE-distal, PAZAR, ReMap
- CDH24 (cadherin 24): DoRothEA, ENCODE-proximal, HOCOMOCO, JASPAR, PAZAR
- CDH5: DoRothEA, ENCODE-distal, PAZAR
- CDK3: DoRothEA, ENCODE-proximal, PAZAR
- CDK5RAP3: DoRothEA, ENCODE-proximal, PAZAR
- CDK6: DoRothEA, ENCODE-proximal, PAZAR
- CDKL4: DoRothEA, ENCODE-proximal, PAZAR
- CDKN1C: CollecTRI, ENCODE-proximal, ExTRI, NTNU.Curated; PMID 21304052
- CDKN2A: CollecTRI, DoRothEA, DoRothEA-A, ExTRI, GEREDB, HTRI, HTRIdb, PAZAR; PMID 12524457, 19340300, 22025288
- CDS2: DoRothEA, ENCODE-proximal, PAZAR
- CEACAM1: DoRothEA, ENCODE-distal, ENCODE-proximal, PAZAR
- CEACAM21: DoRothEA, ENCODE-distal, PAZAR
- CEACAM5: DoRothEA, ENCODE-distal, ENCODE-proximal, PAZAR
- CEBPB: DoRothEA, ENCODE-proximal, PAZAR
- CEBPE (CCAAT enhancer binding protein epsilon): DoRothEA, ENCODE-proximal, PAZAR
- CELF2: DoRothEA, ENCODE-distal, PAZAR
- CELSR3: CollecTRI, DoRothEA, ExTRI, NTNU.Curated, PAZAR, TRRUST; PMID 25113559
- CEMIP: DoRothEA, ENCODE-proximal, PAZAR
- CENPB (centromere protein B): DoRothEA, ENCODE-proximal, PAZAR
- CENPS: DoRothEA, ENCODE-proximal, PAZAR; PMID 21795385
- CEP104 (centrosomal protein 104): ARACNe-GTEx, DoRothEA, PAZAR; PMID 21795385
- CEP135 (centrosomal protein 135): ARACNe-GTEx, CollecTRI, DoRothEA, DoRothEA-A, ENCODE-proximal, HOCOMOCO, JASPAR, ORegAnno, PAZAR; PMID 22951020
- CEP250: DoRothEA, ENCODE-proximal, PAZAR
- CEP85: DoRothEA, ENCODE-proximal, PAZAR
- CERCAM: DoRothEA, ENCODE-proximal, HOCOMOCO, JASPAR, PAZAR
- CERS2: DoRothEA, ENCODE-proximal, PAZAR
- CES3: DoRothEA, ENCODE-proximal, PAZAR
- CFAP161: DoRothEA, ENCODE-distal, PAZAR
- CFAP251: DoRothEA, ENCODE-proximal, PAZAR
- CFAP45: DoRothEA, ENCODE-proximal, PAZAR
- CFAP68: DoRothEA, ENCODE-proximal, PAZAR
- CFAP74: DoRothEA, PAZAR; PMID 20219941, 21795385
- CFTR: CollecTRI, DoRothEA, DoRothEA-A, ExTRI, HTRI, HTRIdb, PAZAR; PMID 19129223, 22422629
- CGB1: ENCODE-proximal
- CHCHD2: ENCODE-distal
- CHCT1: DoRothEA, ENCODE-proximal, PAZAR
- CHD1L: DoRothEA, ENCODE-proximal, PAZAR
- CHD4 (chromodomain helicase DNA binding protein 4): ARACNe-GTEx, DoRothEA, ENCODE-distal, PAZAR
- CHD5: DoRothEA, PAZAR, ReMap; PMID 21795385
- CHD9: DoRothEA, ENCODE-proximal, PAZAR
- CHL1: DoRothEA, ENCODE-distal, PAZAR
- CHMP4A: ENCODE-proximal
- CHP1: ENCODE-proximal
- CHRNA6: CollecTRI, DoRothEA, DoRothEA-A, ORegAnno, PAZAR; PMID 22951020
- CHRNB1: ENCODE-distal
- CHRNG: ENCODE-distal
- CIAO3: DoRothEA, ENCODE-proximal, PAZAR
- CIDEB: CollecTRI, DoRothEA, DoRothEA-A, JASPAR, ORegAnno; PMID 22951020
- CIITA: DoRothEA, ENCODE-distal, PAZAR
- CILK1: ENCODE-proximal
- CIMAP1A: ENCODE-proximal
- CIMIP5: DoRothEA, ENCODE-proximal, PAZAR
- CISD3: DoRothEA, ENCODE-proximal, HOCOMOCO, PAZAR
- CISH: CollecTRI, DoRothEA, ENCODE-proximal, ExTRI, PAZAR; PMID 19129223
- CITED1: ENCODE-distal
- CIZ1: DoRothEA, ENCODE-proximal, PAZAR
- CKM: ENCODE-distal
- CLASP2: DoRothEA, ENCODE-distal, PAZAR
- CLCF1: DoRothEA, ENCODE-proximal, PAZAR
- CLCN6 (Cl-/H+ antiporter 6): DoRothEA, PAZAR; PMID 21795385
- CLCNKA: DoRothEA, PAZAR; PMID 21795385
- CLCNKB: DoRothEA, PAZAR; PMID 21795385
- CLDN1: ENCODE-proximal
- CLDN11: DoRothEA, ENCODE-proximal, PAZAR
- CLDN9: DoRothEA, ENCODE-distal, PAZAR
- CLEC1A: ENCODE-distal
- CLK3 (CDC like kinase 3): DoRothEA, ENCODE-proximal, PAZAR
- CLMB: DoRothEA, ENCODE-distal, PAZAR
- CLPB: DoRothEA, ENCODE-proximal, PAZAR
- CLSTN1: DoRothEA, PAZAR; PMID 21795385
- CLTB: DoRothEA, ENCODE-proximal, PAZAR
- CLU (clusterin): DoRothEA, ENCODE-proximal, PAZAR
- CLUL1: DoRothEA, ENCODE-proximal, PAZAR
- CNEP1R1: DoRothEA, ENCODE-proximal, PAZAR
- CNIH1: CollecTRI, DoRothEA, DoRothEA-A, HOCOMOCO, JASPAR, ORegAnno, PAZAR; PMID 22951020
- CNPY1 (canopy FGF signaling regulator 1): DoRothEA, ENCODE-proximal, PAZAR
- COG1: DoRothEA, ENCODE-proximal, PAZAR
- COG2: ARACNe-GTEx, DoRothEA, ENCODE-proximal, PAZAR
- COIL: ARACNe-GTEx, DoRothEA, ENCODE-proximal, JASPAR, PAZAR
- COL12A1: DoRothEA, ENCODE-proximal, PAZAR
- COL1A1: DoRothEA, ENCODE-proximal, PAZAR
- COL27A1: CollecTRI, DoRothEA, DoRothEA-A, ENCODE-distal, HOCOMOCO, JASPAR, ORegAnno, PAZAR, ReMap; PMID 22951020
- COL3A1: DoRothEA, ENCODE-proximal, PAZAR
- COL5A3: DoRothEA, ENCODE-distal, PAZAR
- COL6A3: DoRothEA, ENCODE-distal, PAZAR
- COL8A2: DoRothEA, ENCODE-proximal, HOCOMOCO, PAZAR
- COL9A2: DoRothEA, ENCODE-distal, PAZAR
- COLEC12: DoRothEA, ENCODE-distal, PAZAR
- COMP: DoRothEA, ENCODE-distal, PAZAR
- COMT: DoRothEA, ENCODE-proximal, PAZAR
- COMTD1: DoRothEA, ENCODE-proximal, PAZAR
- CORO1A: DoRothEA, ENCODE-distal, PAZAR
- CORO1C (coronin 1C): DoRothEA, ENCODE-distal, ENCODE-proximal, PAZAR
- COX14: ENCODE-proximal
- COXFA4L2: DoRothEA, ENCODE-proximal, HOCOMOCO, JASPAR, PAZAR
- COXFA4L3: DoRothEA, ENCODE-proximal, JASPAR, PAZAR
- CPN2: DoRothEA, ENCODE-distal, PAZAR
- CPNE4 (copine 4): DoRothEA, ENCODE-proximal, PAZAR, ReMap
- CPOX: DoRothEA, ENCODE-proximal, PAZAR
- CPSF1: DoRothEA, ENCODE-proximal, PAZAR
- CRB2: DoRothEA, ENCODE-proximal, PAZAR
- CRBN: DoRothEA, ENCODE-proximal, HOCOMOCO, JASPAR, PAZAR
- CREB3L2: DoRothEA, ENCODE-proximal, PAZAR
- CRKL: ARACNe-GTEx, DoRothEA, ENCODE-proximal, PAZAR
- CROCCP2: DoRothEA, ENCODE-proximal, PAZAR
- CRYAA: DoRothEA, ORegAnno; PMID 22951020
- CRYZL1: DoRothEA, ENCODE-distal, PAZAR
- CSDE1: DoRothEA, ENCODE-proximal, PAZAR
- CSF1: DoRothEA, ENCODE-distal, PAZAR
- CSF2: CollecTRI, DoRothEA, ExTRI, PAZAR, TRRUST; PMID 19158269, 23024272
- CSHL1 (chorionic somatomammotropin hormone like 1): DoRothEA, ENCODE-proximal, JASPAR, PAZAR
- CSPP1: DoRothEA, ENCODE-proximal, PAZAR
- CSRP1: DoRothEA, ENCODE-proximal, PAZAR
- CSTA: ENCODE-distal
- CT45A1: DoRothEA, ENCODE-proximal, JASPAR, PAZAR
- CT62: DoRothEA, ENCODE-proximal, HOCOMOCO, JASPAR, PAZAR
- CTCFL: DoRothEA, ENCODE-distal, ENCODE-proximal, PAZAR
- CTNNBIP1: DoRothEA, PAZAR; PMID 21795385
- CTSH: DoRothEA, ENCODE-distal, PAZAR
- CTSS: DoRothEA, ENCODE-distal, PAZAR
- CTSV: ENCODE-distal
- CTSW: ENCODE-proximal
- CTXN1 (cortexin 1): DoRothEA, ENCODE-proximal, PAZAR
- CUL5 (cullin 5): DoRothEA, ENCODE-proximal, HOCOMOCO, JASPAR, PAZAR
- CXCL16: DoRothEA, ENCODE-distal, PAZAR
- CXCL17 (C-X-C motif chemokine ligand 17): DoRothEA, ENCODE-proximal, PAZAR
- CXCR3 (C-X-C motif chemokine receptor 3): DoRothEA, ENCODE-distal, PAZAR
- CXCR4: ENCODE-distal
- CYB561: DoRothEA, ENCODE-distal, PAZAR
- CYB561D1: DoRothEA, ENCODE-proximal, PAZAR
- CYP1B1: ENCODE-distal
- CYP24A1: DoRothEA, ENCODE-proximal, PAZAR
- CYREN: DoRothEA, ENCODE-proximal, JASPAR, PAZAR
- DAD1 (defender against cell death 1): DoRothEA, ENCODE-distal, PAZAR
- DAGLA: DoRothEA, ENCODE-proximal, PAZAR
- DAND5: DoRothEA, ENCODE-proximal, PAZAR
- DCAF11: ENCODE-proximal
- DCLK1: DoRothEA, ENCODE-distal, PAZAR
- DCLRE1B: ARACNe-GTEx, DoRothEA, ENCODE-proximal, PAZAR
- DCN: DoRothEA, ENCODE-distal, PAZAR
- DCXR: DoRothEA, ENCODE-proximal, PAZAR
- DDX18: DoRothEA, ENCODE-proximal, PAZAR
- DDX20: DoRothEA, ENCODE-proximal, HOCOMOCO, JASPAR, PAZAR
- DDX46: DoRothEA, ENCODE-proximal, PAZAR
- DDX47: DoRothEA, ENCODE-proximal, PAZAR
- DECR1: ENCODE-proximal
- DEF6: DoRothEA, ENCODE-proximal, PAZAR
- DEGS2: DoRothEA, ENCODE-distal, PAZAR
- DENND1C: DoRothEA, ENCODE-distal, JASPAR, PAZAR
- DENND4B: DoRothEA, ENCODE-proximal, PAZAR
- DENR: ARACNe-GTEx, DoRothEA, ENCODE-proximal, PAZAR
- DET1: DoRothEA, ENCODE-proximal, PAZAR
- DFFB: DoRothEA, PAZAR; PMID 20219941
- DGAT2: DoRothEA, ENCODE-proximal, PAZAR
- DGCR6L (DiGeorge syndrome critical region gene 6 like): DoRothEA, ENCODE-proximal, PAZAR
- DGKA: DoRothEA, ENCODE-proximal, PAZAR
- DGKZ: DoRothEA, ENCODE-proximal, HOCOMOCO, JASPAR, PAZAR
- DHRS1: DoRothEA, ENCODE-proximal, PAZAR
- DHRS13: DoRothEA, ENCODE-proximal, PAZAR
- DHRS2: DoRothEA, ENCODE-distal, ENCODE-proximal, PAZAR
- DHRS3: DoRothEA, PAZAR; PMID 21795385
- DHRS4: DoRothEA, ENCODE-proximal, PAZAR
- DHRS4-AS1: ENCODE-proximal
- DHRS4L1: DoRothEA, ENCODE-proximal, PAZAR
- DHX16 (DEAH-box helicase 16): DoRothEA, ENCODE-proximal, PAZAR
- DHX34: DoRothEA, ENCODE-proximal, JASPAR, PAZAR
- DHX8: ARACNe-GTEx, DoRothEA, ENCODE-proximal, PAZAR
- DIAPH1: DoRothEA, ENCODE-proximal, HOCOMOCO, JASPAR, PAZAR, ReMap
- DIP2B: CollecTRI, DoRothEA, DoRothEA-A, ENCODE-proximal, JASPAR, ORegAnno, PAZAR; PMID 22951020
- DISP3: DoRothEA, PAZAR; PMID 21795385
- DKK1: DoRothEA, ENCODE-proximal, PAZAR
- DLK1: CollecTRI, DoRothEA, ENCODE-distal, ExTRI, PAZAR; PMID 16331412
- DMAC2: DoRothEA, ENCODE-proximal, PAZAR
- DMBT1: DoRothEA, ENCODE-distal, PAZAR
- DMKN: CollecTRI, DoRothEA, DoRothEA-A, ENCODE-distal, ENCODE-proximal, HOCOMOCO, JASPAR, ORegAnno, PAZAR; PMID 22951020
- DMPK: CollecTRI, DoRothEA, ENCODE-distal, PAZAR, TRRUST; PMID 11479593
- DMRT2: DoRothEA, ENCODE-distal, PAZAR
- DNAAF3: DoRothEA, ENCODE-proximal, PAZAR
- DNAH14: DoRothEA, ENCODE-distal, PAZAR
- DNAH7: DoRothEA, ENCODE-proximal, PAZAR
- DNAJC11: DoRothEA, ENCODE-proximal, PAZAR; PMID 21795385
- DNAJC22: DoRothEA, ENCODE-proximal, PAZAR
- DNAJC30: ENCODE-distal
- DNLZ: ENCODE-proximal
- DNM1: DoRothEA, ENCODE-proximal, PAZAR
- DNMBP: DoRothEA, ENCODE-proximal, HOCOMOCO, JASPAR, PAZAR, ReMap
- DNMT3A: DoRothEA, ENCODE-proximal, PAZAR
- DNMT3B: DoRothEA, ENCODE-proximal, PAZAR
